cad (ZFIN:ZDB-GENE-021030-4)
GO-CAM causal activity model. Organism: Danio rerio.

Annotated activities:
- cad acts causally upstream of or within retina development in camera-type eye [mutant phenotype: PMID 11476583]
- cad acts causally upstream of or within regulation of vascular endothelial growth factor receptor signaling pathway [genetic interaction: PMID 25294789]
- cad acts causally upstream of or within regulation of vascular endothelial growth factor signaling pathway [genetic interaction: PMID 25294789]
- cad acts causally upstream of or within 'de novo' pyrimidine nucleobase biosynthetic process [mutant phenotype: PMID 15937129]
- cad acts causally upstream of or within trigeminal nerve morphogenesis [mutant phenotype: PMID 24280100]
- cad acts causally upstream of or within regulation of Notch signaling pathway [mutant phenotype: PMID 25294789]
- cad acts causally upstream of or within facial nerve morphogenesis [mutant phenotype: PMID 24280100]
- cad acts causally upstream of or within lymphangiogenesis [mutant phenotype: PMID 25294789]
- cad acts causally upstream of or within neuron projection morphogenesis [mutant phenotype: PMID 24280100]
- cad acts causally upstream of or within glossopharyngeal nerve morphogenesis [mutant phenotype: PMID 24280100]
- cad acts causally upstream of or within vagus nerve morphogenesis [mutant phenotype: PMID 24280100]